Organism: Saccharomyces cerevisiae S288C
Source: CYC2008 curated catalogue

Subunits:
RMI1
SGS1
TOP3

Method: Affinity Capture-Western,Reconstituted Complex
References: PMID 15899853

Complex: RecQ helicase-Topo III complex